A KEGG organism pathway
Organism: Homo sapiens (human) (Eukaryotes > Animals > Mammals > Primates)

Reaction sequence 1:
1. sn-Glycerol 3-phosphate => 1-Acyl-sn-glycerol 3-phosphate. sn-Glycerol 3-phosphate + Acyl-CoA <=> 1-Acyl-sn-glycerol 3-phosphate + CoA (R00851, EC 2.3.1.15). Catalysed by glycerol-3-phosphate O-acyltransferase 1/2: 128966744, GPAT2 (150763), GPAM (57678); glycerol-3-phosphate O-acyltransferase 3/4: GPAT4 (137964), GPAT3 (84803).
2. 1-Acyl-sn-glycerol 3-phosphate => Phosphatidate. Phosphatidate + CoA <=> 1-Acyl-sn-glycerol 3-phosphate + Acyl-CoA (R02241, EC 2.3.1.51). Catalysed by lysophosphatidate acyltransferase: AGPAT1 (10554), AGPAT2 (10555); lysocardiolipin and lysophospholipid acyltransferase: LCLAT1 (253558); lysophospholipid acyltransferase 1/2: MBOAT2 (129642), MBOAT1 (154141); lysophosphatidic acid acyltransferase / lysophosphatidylinositol acyltransferase: AGPAT3 (56894), AGPAT4 (56895); lysophosphatidiate acyltransferase: AGPAT5 (55326).
3. Phosphatidate => 1,2-Diacyl-sn-glycerol. Phosphatidate + H2O <=> 1,2-Diacyl-sn-glycerol + Orthophosphate (R02239, EC 3.1.3.4). Catalysed by phospholipid phosphatase: PLPP1 (8611), PLPP2 (8612), PLPP3 (8613); phosphatidate phosphatase LPIN: LPIN1 (23175), LPIN3 (64900), LPIN2 (9663); diacylglycerol diphosphate phosphatase / phosphatidate phosphatase: PLPP4 (196051), PLPP5 (84513).
4. 1,2-Diacyl-sn-glycerol => Triacylglycerol. Triacylglycerol + CoA <=> 1,2-Diacyl-sn-glycerol + Acyl-CoA (R02251, EC 2.3.1.20). Catalysed by diacylglycerol O-acyltransferase 1: DGAT1 (8694); diacylglycerol O-acyltransferase 2: DGAT2 (84649); 2-acylglycerol O-acyltransferase 3: MOGAT3 (346606).

Reaction sequence 2:
1. Triacylglycerol => 1,2-Diacyl-sn-glycerol. Triacylglycerol + H2O <=> 1,2-Diacyl-sn-glycerol + Fatty acid (R02250, EC 3.1.1.3). Catalysed by triacylglycerol lipase: LIPC (3990), LIPG (9388); bile salt-stimulated lipase: CEL (1056); patatin-like phospholipase domain-containing protein 3: PNPLA3 (80339); pancreatic triacylglycerol lipase: PNLIP (5406); pancreatic lipase-related protein 1: PNLIPRP1 (5407); pancreatic lipase-related protein 2: PNLIPRP2 (5408); pancreatic lipase-related protein 3: PNLIPRP3 (119548); gastric triacylglycerol lipase: LIPF (8513); patatin-like phospholipase domain-containing protein 2: PNPLA2 (57104).
2. 1,2-Diacyl-sn-glycerol => 1-Acylglycerol. 1,2-Diacyl-sn-glycerol + H2O <=> 1-Acylglycerol + Fatty acid (R02687, EC 3.1.1.3). Catalysed by triacylglycerol lipase: LIPC, LIPG; bile salt-stimulated lipase: CEL; patatin-like phospholipase domain-containing protein 3: PNPLA3; pancreatic triacylglycerol lipase: PNLIP; pancreatic lipase-related protein 1: PNLIPRP1; pancreatic lipase-related protein 2: PNLIPRP2; pancreatic lipase-related protein 3: PNLIPRP3; gastric triacylglycerol lipase: LIPF; patatin-like phospholipase domain-containing protein 2: PNPLA2.
3. 1-Acylglycerol => Glycerol. 1-Acylglycerol + H2O <=> Glycerol + Fatty acid (R01351, EC 3.1.1.23). Catalysed by acylglycerol lipase: MGLL (11343); abhydrolase domain-containing protein 16A: ABHD16A (7920).

Further reactions:
- Glycerol => sn-Glycerol 3-phosphate. ATP + Glycerol <=> ADP + sn-Glycerol 3-phosphate (R00847, EC 2.7.1.30). Catalysed by glycerol kinase: GK (2710), GK2 (2712), GK3 (2713).
- 1-Acylglycerol => 1-Acyl-sn-glycerol 3-phosphate. ATP + 1-Acylglycerol <=> ADP + 1-Acyl-sn-glycerol 3-phosphate (R02757, EC 2.7.1.94). Catalysed by acylglycerol kinase: AGK (55750).
- 1-Acylglycerol => 1,2-Diacyl-sn-glycerol. Acyl-CoA + 1-Acylglycerol <=> CoA + 1,2-Diacyl-sn-glycerol (R03755, EC 2.3.1.22). Catalysed by 2-acylglycerol O-acyltransferase 3: MOGAT3; 2-acylglycerol O-acyltransferase 2: MOGAT2 (80168); 2-acylglycerol O-acyltransferase 1: MOGAT1 (116255); DGAT1/2-independent enzyme synthesizing storage lipids: TMEM68 (137695).
- 1,2-Diacyl-sn-glycerol => Phosphatidate. ATP + 1,2-Diacyl-sn-glycerol <=> ADP + Phosphatidate (R02240, EC 2.7.1.107). Catalysed by diacylglycerol kinase (ATP): DGKK (139189), DGKA (1606), DGKB (1607), DGKG (1608), DGKH (160851), DGKQ (1609), DGKZ (8525), DGKE (8526), DGKD (8527), DGKI (9162).
- Digalactosyl-diacylglycerol => 1,2-Diacyl-3-beta-D-galactosyl-sn-glycerol. Digalactosyl-diacylglycerol + H2O <=> 1,2-Diacyl-3-beta-D-galactosyl-sn-glycerol + D-Galactose (R04470, EC 3.2.1.22). Catalysed by alpha-galactosidase: GLA (2717).
- Triacylglycerol => Fatty acid + 1,2-Diacyl-sn-glycerol. Glycerol + Fatty acid <=> Triacylglycerol (R01350, EC 3.1.1.34). Catalysed by lipoprotein lipase: LPL (4023).
- 1-Acylglycerol => 1,2-Diacyl-sn-glycerol. 2,3-Dehydroacyl-CoA + 1-Acylglycerol <=> CoA + 1,2-Diacyl-sn-glycerol (R03756, EC 2.3.1.22). Catalysed by 2-acylglycerol O-acyltransferase 3: MOGAT3; 2-acylglycerol O-acyltransferase 2: MOGAT2; 2-acylglycerol O-acyltransferase 1: MOGAT1; DGAT1/2-independent enzyme synthesizing storage lipids: TMEM68.
- Glycerone => Glycerone phosphate. ATP + Glycerone <=> ADP + Glycerone phosphate (R01011, EC 2.7.1.29). Catalysed by triose/dihydroxyacetone kinase / FAD-AMP lyase (cyclizing): TKFC (26007).
- Glycerol <=> D-Glyceraldehyde. Glycerol + NAD+ <=> D-Glyceraldehyde + NADH + H+ (R01036, EC 1.1.1.21). Catalysed by aldehyde reductase: AKR1B1 (231), AKR1B15 (441282), AKR1B10 (57016).
- D-Glyceraldehyde <=> D-Glycerate. D-Glyceraldehyde + NAD+ + H2O <=> D-Glycerate + NADH + H+ (R01752, EC 1.2.1.3). Catalysed by aldehyde dehydrogenase (NAD+): ALDH2 (217), ALDH1B1 (219), ALDH3A2 (224); aldehyde dehydrogenase family 9 member A1: ALDH9A1 (223); aldehyde dehydrogenase family 7 member A1: ALDH7A1 (501).
- D-Glycerate => 2-Phospho-D-glycerate. D-Glycerate + ATP <=> 2-Phospho-D-glycerate + ADP (R08572, EC 2.7.1.165). Catalysed by glycerate 2-kinase: GLYCTK (132158).
- Glycerol <=> D-Glyceraldehyde. Glycerol + NADP+ <=> D-Glyceraldehyde + NADPH + H+ (R01041, EC 1.1.1.2, 1.1.1.21). Catalysed by alcohol dehydrogenase (NADP+): AKR1A1 (10327); aldehyde reductase: AKR1B1, AKR1B15, AKR1B10.

Compounds on the reference map, across all species:
UDP-glucose; Acyl-CoA; sn-Glycerol 3-phosphate; D-Glucose 1-phosphate; Glycerone phosphate; Glycerol; Fatty acid; Acyl-[acyl-carrier protein]; Glycerone; 3-Phospho-D-glycerate; D-Glycerate; Phosphatidate; Triacylglycerol; D-Glyceraldehyde; 2-Phospho-D-glycerate; 1,2-Diacyl-sn-glycerol; 1-Acyl-sn-glycerol 3-phosphate; 3-Hydroxypropanal; 1-Acylglycerol; Acyl phosphate; Propane-1,3-diol; 1,2-Diacyl-3-beta-D-galactosyl-sn-glycerol; 3-D-Glucosyl-1,2-diacylglycerol; 2-Acyl-3-O-(beta-D-galactosyl)-sn-glycerol; 1,2-Diacyl-3-[3-(alpha-D-N-acetylneuraminyl)-beta-D-galactosyl]-sn-glycerol; 3-beta-D-Galactosyl-sn-glycerol; Digalactosyl-diacylglycerol; Acyl1-monogalactosyl-diacylglycerol; Diglucosyldiacylglycerol; Glycerophosphoglycoglycerolipid; Lipoteichoic acid; 1,2-Diacyl-3-alpha-D-glucosyl-sn-glycerol; alpha-Kojibiosyldiacylglycerol; UDP-6-sulfoquinovose; Sulfoquinovosyldiacylglycerol; Glycerophosphoglycoglycerolipid; Lipoteichoic acid; 1,2-Diacyl-3-O-[beta-D-galactosyl-(1->6)-beta-D-galactosyl]-sn-glycerol

Name of this pathway: Glycerolipid metabolism - Homo sapiens (human)
KEGG pathway hsa00561
Class: Metabolism > Lipid metabolism

Modules complete in this genome:
- Acylglycerol degradation (M00098)
- Triacylglycerol biosynthesis (M00089)

Drugs:
- Dextran sulfate sodium (JAN); Dextran sulfate sodium sulfur 5 (JP18); Ibrolipim (USAN/INN); Orlistat (JAN/USP/INN); Elastase ES; Omega-3-acid ethyl esters (USP); Cetilistat (JAN/USAN/INN); Pradigastat sodium (USAN); Pradigastat (USAN); Caficrestat (USAN/INN)

Related pathways:
- Glycolysis / Gluconeogenesis; Fatty acid degradation; Glycerophospholipid metabolism

References:
- Norbeck J et al. Purification and characterization of two isoenzymes of DL-glycerol-3-phosphatase from Saccharomyces cerevisiae. Identification of the corresponding GPP1 and GPP2 genes and evidence for osmotic regulation of Gpp2p expression by the osmosensing mitogen-activated protein kinase signal transduction pathway. J Biol Chem 271:13875-81 (1996) PMID:8662716
- Karlsson OP et al. Lipid dependence and basic kinetics of the purified 1,2-diacylglycerol 3-glucosyltransferase from membranes of Acholeplasma laidlawii. J Biol Chem 272:929-36 (1997) PMID:8995384
- Berg S et al. Sequence properties of the 1,2-diacylglycerol 3-glucosyltransferase from Acholeplasma laidlawii membranes. Recognition of a large group of lipid glycosyltransferases in eubacteria and archaea. J Biol Chem 276:22056-63 (2001) doi:10.1074/jbc.M102576200
